sphinganine + tetradecanoyl-CoA = N-(tetradecanoyl)-sphinganine + CoA + H(+)
Rhea reaction RHEA:36571

Participants:
- sphinganine [sphinganine(1+)]: CHEBI:57817; formula C18H40NO2, charge 1; SMILES CCCCCCCCCCCCCCC[C@@H](O)[C@@H]([NH3+])CO
- tetradecanoyl-CoA [myristoyl-CoA(4−)]: CHEBI:57385; formula C35H58N7O17P3S, charge -4; SMILES CCCCCCCCCCCCCC(=O)SCCNC(=O)CCNC(=O)[C@H](O)C(C)(C)COP(=O)([O-])OP(=O)([O-])OC[C@H]1O[C@@H](n2cnc3c(N)ncnc32)[C@H](O)[C@@H]1OP(=O)([O-])[O-]
- N-(tetradecanoyl)-sphinganine [N-tetradecanoylsphinganine]: CHEBI:67045; formula C32H65NO3, charge 0; SMILES CCCCCCCCCCCCCCC[C@@H](O)[C@H](CO)NC(=O)CCCCCCCCCCCCC
- CoA [coenzyme A(4−)]: CHEBI:57287; formula C21H32N7O16P3S, charge -4; SMILES CC(C)(COP(=O)([O-])OP(=O)([O-])OC[C@H]1O[C@@H](n2cnc3c(N)ncnc32)[C@H](O)[C@@H]1OP(=O)([O-])[O-])[C@@H](O)C(=O)NCCC(=O)NCCS
- H(+) [hydron]: CHEBI:15378; formula H, charge 1; SMILES [H+]
Reaction SMILES (left to right): CCCCCCCCCCCCCCC[C@@H](O)[C@@H]([NH3+])CO.CCCCCCCCCCCCCC(=O)SCCNC(=O)CCNC(=O)[C@H](O)C(C)(C)COP(=O)([O-])OP(=O)([O-])OC[C@H]1O[C@@H](N2C=NC3=C2N=CN=C3N)[C@H](O)[C@@H]1OP(=O)([O-])[O-]>>CCCCCCCCCCCCCCC[C@@H](O)[C@H](CO)NC(=O)CCCCCCCCCCCCC.CC(C)(COP(=O)([O-])OP(=O)([O-])OC[C@H]1O[C@@H](N2C=NC3=C2N=CN=C3N)[C@H](O)[C@@H]1OP(=O)([O-])[O-])[C@@H](O)C(=O)NCCC(=O)NCCS.[H+]
Status: approved, chemically balanced.
Specific form of: sphinganine + a fatty acyl-CoA = an N-acylsphinganine + CoA + H(+) (RHEA:34735)

Enzymes curated in Swiss-Prot (6 proteins, 3 organisms):
- Caenorhabditis elegans: hyl-1, Ceramide synthase hyl-1 (G5ED45; physiological direction left-to-right; experimental; PMID:19372430); hyl-2, Ceramide synthase hyl-2 (Q7Z139; physiological direction left-to-right; experimental; PMID:19372430)
- Mus musculus (Mouse): Cers6, Ceramide synthase 6 (Q8C172; physiological direction left-to-right; experimental; PMID:15823095, PMID:18541923); Cers5, Ceramide synthase 5 (Q9D6K9; physiological direction left-to-right; experimental; PMID:15823095)
- Homo sapiens (Human): CERS6, Ceramide synthase 6 (Q6ZMG9; physiological direction left-to-right; by similarity); CERS5, Ceramide synthase 5 (Q8N5B7; physiological direction left-to-right; by similarity)

Literature: PMID:18541923, PMID:19372430, PMID:15823095
